RSM24 (SGD:S000002582)
Organism: Saccharomyces cerevisiae S288C
Type: Gene Ontology causal activity model

Annotated activities:
- RSM24 acts in mitochondrial translation [PMID 11278769]
- RSM24 has structural constituent of ribosome [PMID 11278769]
Other statements:
- RSM24 (located in mitochondrion) [PMID 24769239]
- RSM24 (part of mitochondrial small ribosomal subunit) [PMID 11278769]